GAK (cyclin G associated kinase)
Signalling relations curated in SPIKE. Organism: Homo sapiens.

- Interacts with: HSPA8 (IP) [PMID 16189514]; CCNG1 (IP) [PMID 16189514]; AP2M1 (IP) [PMID 16713569]; CDK5 (IP) [PMID 16189514]; AXIN1 (IP) [PMID 16169070]; AP1M2 (IP) [PMID 16189514]; AP1M1 (IP) [PMID 16189514]; ALK (Y2H) [PMID 17145710]